Factor Xa Generation by Computational Modeling: An Additional Discriminator to Thrombin Generation Evaluation
Factor Xa Generation by Computational Modeling: An Additional Discriminator to Thrombin Generation Evaluation. Kathleen E. Brummel-Ziedins, et al. PLoS One. 2012;7(1):e29178. PMC3256151, F1

The multicomponent processes encompassed in the computational model are illustrated as either: enzymes (open circle), inhibitors (hatched circle), zymogens (open boxes) or complexes (open ovals). Upon injury to the vessel wall, tissue factor, the cofactor for the extrinsic tenase complex, is exposed to circulating factor VIIa and forms the vitamin K dependent complex the extrinsic tenase. Factor IX and factor X are converted to their serine proteases factor IXa (FIXa) and factor Xa (FXa) which then form the intrinsic tenase and the prothrombinase complexes, respectively. The combined actions of the intrinsic and extrinsic tenase and the prothrombinase complexes lead to an explosive burst of the enzyme thrombin (IIa). The procoagulant response is down regulated by the stoichiometric inhibitors tissue factor pathway inhibitor (TFPI) and antithrombin (AT). TFPI serves to attenuate the activity of the extrinsic tenase trigger of coagulation. AT directly inhibits thrombin, FIXa and factor Xa. The proteins in which the concentrations from individual subjects are used are shown in red. Tissue factor in blue is arbitrarily set to 5 pM. Circulating FVIIa is set at 1% of the concentration of FVII from each individual.
